Relations of Homo sapiens FAM221B in Comparative Toxicogenomics Database, through Pathway Commons

FAM221B is affected by aflatoxin B1 [PMID 27153756].